Hydrogen sulfide biosynthesis in Acidithiobacillus ferrooxidans (strain ATCC 23270 / DSM 14882 / CIP 104768 / NCIMB 8455) (Ferrobacillus ferrooxidans (strain ATCC 23270))

Class: Sulfur metabolism

Sub-pathway: hydrogen sulfide from sulfite (NADPH route)
Step 1 of 1: Sulfite reductase [NADPH] hemoprotein beta-component, gene cysI (AFE_3122), UniProt B7JAM6, EC 1.8.1.2
  hydrogen sulfide + 3 NADP(+) + 3 H2O = sulfite + 3 NADPH + 4 H(+) [RHEA:13801]
  Cofactors: siroheme, [4Fe-4S] cluster
  Function: Component of the sulfite reductase complex that catalyzes the 6-electron reduction of sulfite to sulfide. This is one of several activities required for the biosynthesis of L-cysteine from sulfate.
  Evidence for the pathway: by sequence model
